EC 2.1.1.295: 2-methyl-6-phytyl-1,4-hydroquinone methyltransferase (BRENDA)
Synonyms: 2-methyl-6-phytyl-1,4-benzoquinol methyltransferase, 2-methyl-6-phytylbenzoquinone methyltransferase, 2-methyl-6-solanyl-1,4-hydroquinone methyltransferase, MPBQ methyltransferase, MPBQ MT, MPBQ/MSBQ methyltransferase, MPBQ/MSBQ MT, MT-1, MT-2, SLL0418 protein, VTE3
MetaCyc pathways: plastoquinol-9 biosynthesis I; plastoquinol-9 biosynthesis II; vitamin E biosynthesis (tocopherols); vitamin E biosynthesis (tocotrienols)
BRENDA pathways: vitamin E metabolism
KEGG pathways: Biosynthesis of secondary metabolites; Ubiquinone and other terpenoid-quinone biosynthesis

Protein:
- Synechocystis sp. [Shintani 2002]
- var. fastigiata and var. vulgaris, gene VTE3; Arachis hypogaea ssp. fastigiata [Liu 2013]
- A0A161VDL9; Carthamus tinctorius [Dai 2015]
- HanXRQr2_Chr04g0171931 (Q2XV86), IN37 (Q2XV89) (HanXRQr2_Chr04g0171931 (Q2XV86): isoform MT-2; IN37 (Q2XV89): isoform MT-1); Helianthus annuus [Tang 2006]
- mpbqmt-2 (G3F837) (gene VTE3); Arachis duranensis, Arachis ipaensis [Liu 2013]
- mpbqmt-2 (G3F837) (var. hypogaea and var. hirsuta, gene VTE3); Arachis hypogaea [Liu 2013]
- VTE3 (Q9LY74); Arabidopsis thaliana [Van Eenennaam 2003, Naqvi 2011]
- VTE3 (Q9LY74) (bifunctional 2-methyl-6-phytyl-1,4-benzoquinone/2-methyl-6-solanyl-1,4-benzoquinone methyltransferase); Arabidopsis thaliana [Cheng 2003]

Reaction and mechanism:
- S-adenosyl-L-methionine + 2-methyl-6-all-trans-nonaprenylbenzene-1,4-diol = S-adenosyl-L-homocysteine + plastoquinol ((2)); Synechocystis sp. [Shintani 2002]
- S-adenosyl-L-methionine + 2-methyl-6-phytylbenzene-1,4-diol = S-adenosyl-L-homocysteine + 2,3-dimethyl-6-phytylbenzene-1,4-diol ((1)); Synechocystis sp. [Shintani 2002]
- S-adenosyl-L-methionine + 6-geranylgeranyl-2-methylbenzene-1,4-diol = S-adenosyl-L-homocysteine + 6-geranylgeranyl-2,3-dimethylbenzene-1,4-diol ((3)); Synechocystis sp. [Shintani 2002]

Natural substrates and products:
- S-adenosyl-L-methionine + 2-methyl-6-all-trans-nonaprenylbenzene-1,4-diol -> S-adenosyl-L-homocysteine + plastoquinol (the enzyme is involved in the biosynthesis of plastoquinol, as well as vitamin E (tocopherols and tocotrienols)); Synechocystis sp. [Shintani 2002]
- S-adenosyl-L-methionine + 2-methyl-6-phytyl-1,4-benzoquinol -> S-adenosyl-L-homocysteine + 2,3-dimethyl-6-phytyl-1,4-benzoquinone; Arachis hypogaea ssp. fastigiata, Arachis hypogaea, Arachis duranensis, Arachis ipaensis [Liu 2013]
- S-adenosyl-L-methionine + 2-methyl-6-phytylbenzene-1,4-diol -> S-adenosyl-L-homocysteine + 2,3-dimethyl-6-phytylbenzene-1,4-diol (the enzyme is involved in the biosynthesis of plastoquinol, as well as vitamin E (tocopherols and tocotrienols)); Synechocystis sp. [Shintani 2002]
- S-adenosyl-L-methionine + 6-geranylgeranyl-2-methylbenzene-1,4-diol -> S-adenosyl-L-homocysteine + 6-geranylgeranyl-2,3-dimethylbenzene-1,4-diol (the enzyme is involved in the biosynthesis of plastoquinol, as well as vitamin E (tocopherols and tocotrienols)); Synechocystis sp. [Shintani 2002]

Substrates and products:
- S-adenosyl-L-methionine + 2-methyl-6-all-trans-nonaprenylbenzene-1,4-diol -> S-adenosyl-L-homocysteine + plastoquinol; Synechocystis sp. [Shintani 2002]
- S-adenosyl-L-methionine + 2-methyl-6-phytylbenzene-1,4-diol -> S-adenosyl-L-homocysteine + 2,3-dimethyl-6-phytylbenzene-1,4-diol; Synechocystis sp., Helianthus annuus [Shintani 2002, Tang 2006]
- S-adenosyl-L-methionine + 6-geranylgeranyl-2-methylbenzene-1,4-diol -> S-adenosyl-L-homocysteine + 6-geranylgeranyl-2,3-dimethylbenzene-1,4-diol; Synechocystis sp. [Shintani 2002]

Cofactors:
- S-adenosyl-L-methionine; Arachis hypogaea ssp. fastigiata, Arachis hypogaea, Arachis duranensis, Arachis ipaensis, Carthamus tinctorius [Liu 2013, Dai 2015]

Function:
- evolution (the cultivated peanut Arachis hypogaea might originate via hybridization of Arachis duranensis (A-genome) and Arachis ipaensis (B-genome), followed by a rare spontaneous duplication of chromosomes, phylogenetic analysis); Arachis hypogaea ssp. fastigiata, Arachis hypogaea, Arachis duranensis, Arachis ipaensis [Liu 2013]
- evolution (the enzyme has the typical functional domains of an SAM enzyme); Carthamus tinctorius [Dai 2015]
- malfunction (an SLL0418 partial knockout mutant accumulates beta-tocopherol with no effect in the overall tocopherol content of the cell); Synechocystis sp. [Shintani 2002]
- metabolism (2-methyl-6-phytyl-1,4-benzoquinol methyltransferase is one of the critical enzymes involved in vitamin E biosynthesis in plants. The enzyme can catalyze 2-methyl-6-phytyl-1,4-benzoquinol to generate 2,3-dimethyl-6-phytyl-1,4-benzoquinone. Both compounds are cyclized by tocopherol cyclase to yield delta- and gamma-tocopherol, respectively, which are subsequently further converted to beta- and alpha-tocopherol by gamma-tocopherol methyltransferase); Arachis hypogaea ssp. fastigiata, Arachis hypogaea, Arachis duranensis, Arachis ipaensis [Liu 2013]
- metabolism (the enzyme is involved in regulation and biosynthesis of vitamin E in safflower); Carthamus tinctorius [Dai 2015]
- physiological function (an isoform MT-1 homozygous mutant is non-lethal and produces 24-45% alpha-tocopherol and 55-74% beta-tocopherol as compared to 96% alpha- and 4% beta-tocopherol for wild-type); Helianthus annuus [Tang 2006]
- physiological function (isoform MT-2 compensates for the loss of isoform MT-1 function, and the MT-2 mutation profoundly affects the synthesis of tocopherols without adversely affecting the synthesis of plastoquinone crucial for normal plant growth and development); Helianthus annuus [Tang 2006]
- physiological function (loss of enzymic activity results in accumulation of delta-tocopherol and decreased gamma-tocopherol content in the seed); Arabidopsis thaliana [Van Eenennaam 2003]
- physiological function (loss-of-function mutant seedlings are pale green and do not survive beyond 7 days in soil. Mutation does not affect embryo growth and development); Arabidopsis thaliana [Cheng 2003]
- physiological function (the enzyme is involved in the biosynthesis of plastoquinol, as well as vitamin E (tocopherols and tocotrienols)); Synechocystis sp. [Shintani 2002]

Localisation:
- chloroplast; Arabidopsis thaliana [Cheng 2003]

Source tissue:
- developmental enzyme expression analysis; Carthamus tinctorius [Dai 2015]
- leaf; Arachis hypogaea ssp. fastigiata, Arachis hypogaea, Arachis duranensis, Arachis ipaensis [Liu 2013]
- seed (highest enzyme expression is detected 50 days after flowering); Carthamus tinctorius [Dai 2015]

Variants:
- T94I (mutation alters tocopherol composition of leaves but has little impact on plastoquinone levels); Arabidopsis thaliana [Cheng 2003]

Subunits:
- x * 38900, about, sequence calculation; Carthamus tinctorius [Dai 2015]

pH optimum:
- 8 (assay at); Synechocystis sp. [Shintani 2002]

Temperature optimum:
- 28 °C (assay at); Synechocystis sp. [Shintani 2002]

Cloning:
- expressed in Escherichia coli; Synechocystis sp. [Shintani 2002]
- gene CtMPBQ MT, DNA and amino acid sequence determination and analysis, sequence comparisons and phylogenetic tree, quantitative real-time PCR and RACE expression analysis; Carthamus tinctorius [Dai 2015]
- gene VTE3, cloning of full-length VTE3 cDNA (designated rVTE3-1 and -2) encoding the enzyme MPBQ MT, and of the full-length DNA of VTE3 (designated gVTE3-1 and -2), DNA and amino acid sequence determination and analysis, sequence comparisons, and polymorphism analysis, phylogenetic analysis; Arachis hypogaea [Liu 2013]
- gene VTE3, cloning, DNA and amino acid sequence determination and analysis, sequence comparisons, and polymorphism analysis, phylogenetic analysis; Arachis hypogaea ssp. fastigiata, Arachis duranensis, Arachis ipaensis [Liu 2013]

Application:
- agriculture (constitutive expression in Zea mays leads to transgenic kernels containing up to 3-times as much gamma-tocopherol as their wild type counterparts whereas other tocopherol isomers remain undetectable); Arabidopsis thaliana [Naqvi 2011]
- agriculture (seed-specific expression of 2-methyl-6-phytylbenzoquinol methyltransferase VTE3 in transgenic soybean reduces seed delta-tocopherol from 20 to 2%. When VTE3 is coexpressed with VTE4, i.e. gamma-tocopherol methyltransferase, in soybean, the seed accumulates to more than 95% alpha-tocopherol, from the normal 10%, resulting in a greater than eightfold increase of alpha-tocopherol and an up to fivefold increase in seed vitamin E activity); Arabidopsis thaliana [Van Eenennaam 2003]

Names used:
- 2-methyl-6-phytyl-1,4- benzoquinol methyltransferase; Carthamus tinctorius [Dai 2015]
- 2-methyl-6-phytyl-1,4-benzoquinol methyltransferase; Arachis hypogaea ssp. fastigiata, Arachis hypogaea, Arachis duranensis, Arachis ipaensis [Liu 2013]
- 2-methyl-6-phytylbenzoquinone methyltransferase; Synechocystis sp. [Shintani 2002]
- 2-methyl-6-solanyl-1,4-hydroquinone methyltransferase; Synechocystis sp. [Shintani 2002]
- MPBQ methyltransferase; Synechocystis sp., Carthamus tinctorius [Shintani 2002, Dai 2015]
- MPBQ MT; Arachis hypogaea ssp. fastigiata, Arachis hypogaea, Arachis duranensis, Arachis ipaensis, Carthamus tinctorius [Liu 2013, Dai 2015]
- MPBQ/MSBQ methyltransferase; Synechocystis sp. [Shintani 2002]
- MPBQ/MSBQ MT; Synechocystis sp., Arabidopsis thaliana [Shintani 2002, Cheng 2003]
- MT-1; Helianthus annuus [Tang 2006]
- MT-2; Helianthus annuus [Tang 2006]
- SLL0418 protein; Synechocystis sp. [Shintani 2002]
- VTE3; Synechocystis sp., Arabidopsis thaliana [Shintani 2002, Cheng 2003]

References:
[Shintani 2002] Shintani, D.K.; Cheng, Z.; DellaPenna, D. The role of 2-methyl-6-phytylbenzoquinone methyltransferase in determining tocopherol composition in Synechocystis sp. PCC6803 (2002), FEBS Lett., 511, 1-5.
[Cheng 2003] Cheng, Z.; Sattler, S.; Maeda, H.; Sakuragi, Y.; Bryant, D.A.; DellaPenna, D. Highly divergent methyltransferases catalyze a conserved reaction in tocopherol and plastoquinone synthesis in cyanobacteria and photosynthetic eukaryotes (2003), Plant Cell, 15, 2343-2356.
[Van Eenennaam 2003] Van Eenennaam, A.L.; Lincoln, K.; Durrett, T.P.; Valentin, H.E.; Shewmaker, C.K.; Thorne, G.M.; Jiang, J.; Baszis, S.R.; Levering, C.K.; Aasen, E.D.; Hao, M.; Stein, J.C.; Norris, S.R.; Last, R.L. Engineering vitamin E content: from Arabidopsis mutant to soy oil (2003), Plant Cell, 15, 3007-3019.
[Tang 2006] Tang, S.; Hass, C.G.; Knapp, S.J. Ty3/gypsy-like retrotransposon knockout of a 2-methyl-6-phytyl-1,4-benzoquinone methyltransferase is non-lethal, uncovers a cryptic paralogous mutation, and produces novel tocopherol (vitamin E) profiles in sunflower (2006), Theor. Appl. Genet., 113, 783-799.
[Naqvi 2011] Naqvi, S.; Farre, G.; Zhu, C.; Sandmann, G.; Capell, T.; Christou, P. Simultaneous expression of Arabidopsis p-hydroxyphenylpyruvate dioxygenase and MPBQ methyltransferase in transgenic corn kernels triples the tocopherol content (2011), Transgenic Res., 20, 177-181.
[Liu 2013] Liu, F.Z.; Guo, A.Q.; Wan, Y.S. Cloning and polymorphism analysis of the 2-methyl-6-phytyl-1,4-benzoquinol methyltransferase gene (VTE3) in Arachis hypogaea, A. duranensis, and A. ipaensis (2013), Genet. Mol. Res., 12, 1859-1871.
[Dai 2015] Dai, S.; Wang, W.; Han, Y.; Qi, D.; Gu, T.; Cui, Q.; Guan, L.; Li, H.; Li, X. Cloning and expression analysis of MPBQ MT gene in safflower (2015), Chin. Tradit. Herbal Drugs, 46, 2774-2780 .